Regulon: ykoK regulon
Species: Citrobacter koseri ATCC BAA-895
Database: RegPrecise 3
Biological process: Magnesium homeostasis
Effector: Magnesium ion, (Mg2+)
Regulator family: RF00380
Regulog: ykoK - Enterobacteriales
Regulator type: RNA regulatory element
Size: 1 genes in 1 operons
Method: comparative genomics reconstruction; positions are relative to the first gene's start codon

Regulated operons:
Operon mgtE
  Element: ATCGATCTCGTTATG... at -239 (score 100)
  mgtE (CKO_04939): Magnesium transporter
